BACE2 (Homo sapiens): relations recorded in Comparative Toxicogenomics Database
Gene-to-gene relations here were derived automatically, often by joining two papers through a shared chemical. They need not mean that one gene acts on the other.

BACE2 has its expression controlled by APP [PMID 20111991, 29341888]; NOG [PMID 27188386].
BACE2 is affected by 17beta-estradiol [PMID 21185374]; 2,3,7,8-tetrachlorodibenzodioxine [PMID 23152189, 33387578]; 4,4'-sulfonyldiphenol [PMID 31601247]; Aflatoxin B2 alpha [PMID 30157460]; CGP 52608 [PMID 28238834]; Enterolactone [PMID 19167446]; N(alpha)-methyl-L-tryptophan [PMID 31054353]; acrolein [PMID 32845096]; acrylamide [PMID 32763439]; aflatoxin B1 [PMID 30157460]; aristolochic acid A [PMID 33212167]; benzo[a]pyrene [PMID 30157460]; benzo[e]pyrene [PMID 30157460]; bisphenol A [PMID 31601247]; cisplatin [PMID 27392435]; clozapine [PMID 36482696]; coumestrol [PMID 19167446]; cyclosporin A [PMID 27989131]; dioxygen [PMID 26516004]; dorsomorphin [PMID 27188386]; doxorubicin [PMID 29803840]; entinostat [PMID 26272509, 27188386]; ethyl methanesulfonate [PMID 23649840]; fonofos [PMID 22847954]; formaldehyde [PMID 23649840].
BACE2 is affected by fulvestrant [PMID 31601247]; lovastatin [PMID 29341888]; mercury dichloride [PMID 24118919]; methapyrilene [PMID 30157460]; methyl methanesulfonate [PMID 23649840]; ozone [PMID 32845096]; panobinostat [PMID 26272509, 27188386]; paracetamol [PMID 22230336]; parathion [PMID 22847954]; phenylmercury acetate [PMID 26272509, 27188386]; sodium arsenite [PMID 22714537]; temozolomide [PMID 31758290]; terbufos [PMID 22847954]; tert-butyl hydroperoxide [PMID 15336504]; thimerosal [PMID 27188386]; trichostatin A [PMID 24935251, 27188386]; triclosan [PMID 30510588]; valproic acid [PMID 23179753, 24383497, 24935251, 25979313, 26272509, 27188386 and 2 more].
BACE2 is in a complex with RORA.